Pentose phosphate pathway in Streptococcus equi subsp. zooepidemicus (strain H70)

Class: Carbohydrate degradation

Sub-pathway: D-ribose 5-phosphate from D-ribulose 5-phosphate (non-oxidative stage)
Step 1 of 1: Ribose-5-phosphate isomerase A, gene rpiA (SZO_08070), UniProt C0ME44, EC 5.3.1.6
  aldehydo-D-ribose 5-phosphate = D-ribulose 5-phosphate [RHEA:14657]
  Evidence for the pathway: by sequence model

Sub-pathway: D-glyceraldehyde 3-phosphate and beta-D-fructose 6-phosphate from D-ribose 5-phosphate and D-xylulose 5-phosphate (non-oxidative stage)
Step 2 of 3: Transaldolase, gene tal (SZO_03700), UniProt C0MGU8, EC 2.2.1.2
  D-sedoheptulose 7-phosphate + D-glyceraldehyde 3-phosphate = D-erythrose 4-phosphate + beta-D-fructose 6-phosphate [RHEA:17053]
  Location: Cytoplasm
  Function: Transaldolase involved in the non-oxidative phase in the pentose phosphate pathway. Catalyzes the reversible conversion of sedoheptulose-7-phosphate and D-glyceraldehyde 3-phosphate into erythrose-4-phosphate and beta-D-fructose 6-phosphate. Transaldolase is important for the balance of metabolites in the pentose-phosphate pathway.
  Evidence for the pathway: by sequence model
